Relations of Homo sapiens ATP5F1C in PathBank, through Pathway Commons
The pairs below are inferred automatically from reactions and complexes. Any citations are for those, not for the pair itself.

ATP5F1C catalyses a step that follows the step catalysed by GALK1; GCK.
ATP5F1C catalyses a step that precedes the step catalysed by ACLY; GALK1; GCK; MAT2A; MAT2B; QARS1.